Ryanodine 3 complex
Organism: Mus musculus
Complex Portal accession: CPX-3161
Also called: Brain ryanodine receptor-calcium release channel complex; Brain-type ryanodine receptor complex; Type 3 ryanodine receptor complex
Assembly: Homotetramer

A large homotetrameric intracellular calcium channel, member of the ryanodine receptors family, responsible for the release of Ca2+ from the SR in muscle cells, thereby triggering muscle fiber contraction. Also responsible for the release of Ca2+ from the ER in non-muscle cell types. Predominantly expressed in the diaphragm muscles, smooth muscle cells and in the brain (mainly in hippocampus, thalamus, Purkinje cells, corpus striatum) and in low levels in many other organs. RyR3 physically interacts with other proteins, small molecules and ions that modulate its activity: Low Ca+2 concentration activates RyR3, by binding to specific high-affinity Ca+2 sites. High Ca+2 concentration inhibits RyR3, by binding to less specific low-affinity Ca+2 sites. ATP stimulates RyR1 channel activity. Calmodulin with bound calcium inhibits the RyR3 channel activity, as is binding to magnesium ions (Mg+2). Binding to FKBP may physically stabilize the coordinated gating of the four RyRs in one RyR homotetramer.

Properties: The functional form of the RyR3 calcium channel is a 30 S homotetramer of negatively charged and cooperatively coupled subunits of high molecular weight. MW (tetramer) >2 MDa The calcium release channel activity resides in the C-terminal region while the remaining part of the protein constitutes the foot structure spanning the junctional gap between the sarcoplasmic reticulum (SR) and the T-tubule. The basic architecture can be described as a mushroom, with a large cup representing ~80% of the volume located in the cytoplasm and the stalk crossing the membrane into the SR/ER lumen. The large cytoplasmic domain is the site of interactions with a large number of the modulators of channel activity. Specifically, the corners of the cytoplasmic area, also called clamps, are the sites of interactions with modulators.

Gene Ontology: calcium ion transmembrane transport (GO:0070588); sarcoplasmic reticulum membrane (GO:0033017); ryanodine receptor complex (GO:1990425); ryanodine-sensitive calcium-release channel activity (GO:0005219); calcium ion binding (GO:0005509); calmodulin binding (GO:0005516)

Components:
Ryr3 (Ryanodine receptor 3, UniProt A2AGL3), 4 copies

Ligands: Calmodulin (P62204). .; FKBP1A (P26883).; Calcium ions (Ca+2) (CHEBI:29108).; ATP (CHEBI:15422). .; Magnesium ions (Mg+2) (CHEBI:18420).
Rhea reactions: RHEA:29671
Evidence: biological system reconstruction evidence based on orthology evidence used in manual assertion (ECO:0005544)
References: PMID 15276012, PMID 16084392, PMID 22822064, PMID 20961976, PMID 18003898